BPTF (bromodomain PHD finger transcription factor)
Homo sapiens, PhosphoSitePlus regulatory sites

Protein type: DNA-binding; Transcription factor
UniProt: Q12830

Modified sites with a known effect (1):
- K942 ubiquitylation: KAVQMCSkPREFALA | function: protein degradation | PMID 26676607
